cardenolide glucosides biosynthesis

Organisms with evidence: Digitalis purpurea, Digitalis lanata, Digitalis
Source: PlantCyc 17.0

Identifier: PWY-6036
Pathway class: Glycosylation; Sterol Biosynthesis
Linked pathways: digitoxigenin -> digitoxigenin biosynthesis
Expected taxonomic range: Digitalis

Summary:
The leaves of Digitalis lanata (Scrophulariaceae), which are the most important source of cardiac glycosides, contain about 80 different cardenolide-type glycosides built from 5 different genins and 10 different sugars. The sugars are connected to position 3fl of the genin forming an unbranched side chain of up to 5 links, including unusual deoxysugars like D-digitoxose, D-digitalose. Cardiac glycosides are plant steroids composed of either a C23 (cardenolides) or a C24 (bufadienolides) genin and an oligosaccharide chain of variable length

Steps:
1. UDP-α-D-digitoxose + digitoxigenin => evatromonoside + UDP + H+ (EC 2.4.1; RXN-20976)
   no enzyme is linked to this step in the database
2. UDP-α-D-digitoxose + evatromonoside => digitoxigenin didigitoxoside + UDP + H+ (EC 2.4.1; RXN-20978)
   no enzyme is linked to this step in the database
3. UDP-α-D-digitoxose + digitoxigenin didigitoxoside => digitoxin + UDP + H+ (EC 2.4.1; RXN-20967)
   no enzyme is linked to this step in the database
4. UDP-α-D-glucose + digitoxin => purpurea glycoside A + UDP + H+ (EC 2.4.1; RXN-20968)
   no enzyme is linked to this step in the database
5. acetyl-CoA + purpurea glycoside A => lanatoside A + coenzyme A (EC 2.3.1; RXN-20980)
   no enzyme is linked to this step in the database
6. lanatoside A + a reduced [NADPH-hemoprotein reductase] + dioxygen => lanatoside C + an oxidized [NADPH-hemoprotein reductase] + H2O (EC 1.14.14; RXN-20972)
   no enzyme is linked to this step in the database
7. purpurea glycoside A + a reduced [NADPH-hemoprotein reductase] + dioxygen => deacetyl-lanatoside C + an oxidized [NADPH-hemoprotein reductase] + H2O (EC 1.14.14; RXN-20969)
   no enzyme is linked to this step in the database
   follows step 4
8. acetyl-CoA + deacetyl-lanatoside C => lanatoside C + coenzyme A (EC 2.3.1; RXN-20981)
   no enzyme is linked to this step in the database
9. acetyl-CoA + digitoxin => α-acetyldigitoxin + coenzyme A (EC 2.3.1; RXN-20970)
   no enzyme is linked to this step in the database
   follows step 3
10. digitoxin + a reduced [NADPH-hemoprotein reductase] + dioxygen => digoxin + an oxidized [NADPH-hemoprotein reductase] + H2O (EC 1.14.14; RXN-20961)
   no enzyme is linked to this step in the database
   follows step 3
11. UDP-α-D-glucose + evatromonoside => glucoevatromonoside + UDP + H+ (EC 2.4.1; RXN-20977)
   no enzyme is linked to this step in the database
   follows step 1
12. UDP-α-D-quinovose + digitoxigenin => H+ + (digitoxigenin-3β-yl)-β-D-quinovoside + UDP (EC 2.4.1; RXN-9824)
   enzyme: UDP-quinovose:digitoxigenin 3-O-quinovosyltransferase [Digitalis lanata], gene not recorded. Note: Incubation of digitoxigenin with UDP-fucose resulted in the formation of both digiproside and (digitoxigenin-3β-yl)-β-D-quinovoside in equal amounts, in Digitalis lanata leaves.
13. UDP-α-D-glucose + (digitoxigenin-3β-yl)-β-D-quinovoside => glucodigitoxigenin 3-O-β-D-quinovoside + UDP + H+ (EC 2.4.1; RXN-20959)
   no enzyme is linked to this step in the database
14. UDP-α-D-fucopyranose + digitoxigenin => H+ + digiproside + UDP (EC 2.4.1; RXN-9822)
   enzyme: UDP-fucose:digitoxigenin 3-O-fucosyltransferase [Digitalis lanata], gene not recorded. Note: An enzyme was detected in the leaves of Digitalis lanata, and was shown to catalyze the transfer of sugar moiety of D-fucose to a cardenolide aglycone.
15. UDP-α-D-glucose + digiproside => H+ + glucodigifucoside + UDP (EC 2.4.1; RXN-9823)
   enzyme: UDP-glucose:digiproside 4'-O-glucosyltransferase [Digitalis lanata], gene not recorded. Note: An enzyme was detected in the leaves of Digitalis lanata and the enzyme preparation was shown to catalyze the formation of glucodigifucoside, a major cardenolide in Digitalis lanata leaves during all stages of the development and it is regarded as the end product of the fucose pathway of cardenolide glucosides biosynthesis.
16. UDP-α-D-glucose + digitoxigenin => H+ + (digitoxigenin-3β-yl)-β-D-glucoside + UDP (EC 2.4.1.173; RXN-9821)
   enzyme: UDP-glucose:sterol 3-O-glucosyltransferase [Digitalis purpurea], gene not recorded. Note: An enzyme was detected in the microsomal fractions of leaves of Digitalis purpurea. The enzyme catalyzes the transfer of the sugar moiety of UDP-α-D-glucose to a steroid substrate.
